Organism: Neisseria meningitidis serogroup C (strain 053442)

Member: 2-dehydro-3-deoxyphosphooctonate aldolase, gene kdsA (NMCC_1196), UniProt A9LZL2, EC 2.5.1.55
  D-arabinose 5-phosphate + phosphoenolpyruvate + H2O = 3-deoxy-alpha-D-manno-2-octulosonate-8-phosphate + phosphate [RHEA:14053]
  Location: Cytoplasm
  Evidence for the pathway: by sequence model
Member: 3-deoxy-manno-octulosonate cytidylyltransferase, gene kdsB (NMCC_0629), UniProt A9M2V7, EC 2.7.7.38
  3-deoxy-alpha-D-manno-oct-2-ulosonate + CTP = CMP-3-deoxy-beta-D-manno-octulosonate + diphosphate [RHEA:23448]
  Location: Cytoplasm
  Function: Activates KDO (a required 8-carbon sugar) for incorporation into bacterial lipopolysaccharide in Gram-negative bacteria.
  Evidence for the pathway: by sequence model

Pathway: lipopolysaccharide biosynthesis (bacterial outer membrane biogenesis) in Neisseria meningitidis serogroup C (strain 053442).
